Organism: Homo sapiens
Source: OmniPath curated transcription factor targets

Targets, with the resources that list them (8):
- ADORA1 (adenosine A1 receptor): CollecTRI, SIGNOR; PMID 21620140
- CD44 (CD44 molecule (IN blood group)): CollecTRI, SIGNOR; PMID 27477906
- EGFR (epidermal growth factor receptor): CollecTRI, SIGNOR; PMID 27477906
- MMP1 (matrix metallopeptidase 1): CollecTRI, SIGNOR; PMID 27477906
- MMP3 (matrix metallopeptidase 3): CollecTRI, SIGNOR; PMID 27477906
- NAV2 (neuron navigator 2): CollecTRI, SIGNOR; PMID 21620140
- SNAI2 (snail family transcriptional repressor 2): CollecTRI, SIGNOR; PMID 27477906
- VEGFA (vascular endothelial growth factor A): CollecTRI, SIGNOR; PMID 27477906

Transcription factor: ZMYND8 (zinc finger MYND-type containing 8)
